crp regulon (part 1 of 2)
Escherichia coli K-12 MG1655, CoryneRegNet 7

Regulator gene: b3357, DNA-binding transcriptional dual regulator CRP

Activated targets (379):
Operon starting at b0063
  - araD (b0061), L-ribulose-5-phosphate 4-epimerase AraD: experimental (RegulonDB)
  - araA (b0062), L-arabinose isomerase: experimental (RegulonDB)
  - araB (b0063), ribulokinase: site TTATTTGCACGGCGTCACACTT, experimental (RegulonDB)
- cpdB (b4213), 2',3'-cyclic-nucleotide 2'-phosphodiesterase/3'-nucleotidase: site AAATGATGACACTATCACAGTT, experimental (RegulonDB)
Operon starting at b4267
  - idnO (b4266), 5-keto-D-gluconate 5-reductase: experimental (RegulonDB)
  - idnR (b4264), DNA-binding transcriptional dual regulator IdnR: experimental (RegulonDB)
  - idnD (b4267), L-idonate 5-dehydrogenase: site TAACGTGATGTGCCTTGTAATT and ATTTGTGATGAAGATCACGTCA, experimental (RegulonDB)
  - idnT (b4265), L-idonate/5-ketogluconate/gluconate transporter: experimental (RegulonDB)
- hpt (b0125), hypoxanthine phosphoribosyltransferase: site AATTGTGATGACGATCACACAT, experimental (RegulonDB)
- ykgR (b4671), putative membrane protein YkgR: site TTTTTTGACATGTATCACAAAT, experimental (RegulonDB)
Operon starting at b1513
  - lsrB (b1516), Autoinducer-2 ABC transporter periplasmic binding protein: experimental (RegulonDB)
  - lsrA (b1513), Autoinducer-2 ABC transporter ATP binding subunit: site AACTGTGGTTGCCATCACAGAT and TTCCGACGAATAGATCACAATT, experimental (RegulonDB)
  - lsrD (b1515), Autoinducer-2 ABC transporter membrane subunit LsrD: experimental (RegulonDB)
  - lsrC (b1514), Autoinducer-2 ABC transporter membrane subunit LsrC: experimental (RegulonDB)
  - lsrF (b1517), 3-hydroxy-2,4-pentadione 5-phosphate thiolase: experimental (RegulonDB)
  - lsrG (b1518), (4S)-4-hydroxy-5-phosphonooxypentane-2,3-dione isomerase: experimental (RegulonDB)
  - tam (b1519), trans-aconitate 2-methyltransferase: experimental (RegulonDB)
- hlyE (b1182), hemolysin E: site TAATATGATAAATATCAAACAA, experimental (RegulonDB)
Operon starting at b4381
  - deoC (b4381), deoxyribose-phosphate aldolase: site TTATTTGAACCAGATCGCATTA, experimental (RegulonDB); site AATTGTGATGTGTATCGAAGTG, experimental (RegulonDB)
  - deoD (b4384), purine nucleoside phosphorylase: experimental (RegulonDB)
  - deoB (b4383), phosphopentomutase: experimental (RegulonDB)
  - deoA (b4382), thymidine phosphorylase: experimental (RegulonDB)
- aldA (b1415), aldehyde dehydrogenase A: site TTTTATGAAGCCCTTCACAGAA, experimental (RegulonDB)
Operon starting at b0721
  - sdhC (b0721), succinate:quinone oxidoreductase, membrane protein SdhC: site AACAGTGATCCAGGTCACGATA, experimental (RegulonDB)
  - sucD (b0729), succinyl-CoA synthetase subunit alpha: experimental (RegulonDB)
  - sucA (b0726), subunit of E1(0) component of 2-oxoglutarate dehydrogenase: experimental (RegulonDB)
  - sucC (b0728), succinyl-CoA synthetase subunit beta: experimental (RegulonDB)
  - sdhD (b0722), succinate:quinone oxidoreductase, membrane protein SdhD: experimental (RegulonDB)
  - sucB (b0727), 2-oxoglutarate dehydrogenase E2 subunit: experimental (RegulonDB)
  - sdhB (b0724), succinate:quinone oxidoreductase,: experimental (RegulonDB)
  - sdhA (b0723), succinate:quinone oxidoreductase, FAD binding protein: experimental (RegulonDB)
Operon starting at b1594
  - ynfK (b1593), dethiobiotin synthetase BidA: experimental (RegulonDB)
Operon starting at b0763
  - modB (b0764), molybdate ABC transporter membrane subunit: experimental (RegulonDB)
  - modC (b0765), molybdate ABC transporter ATP binding subunit: experimental (RegulonDB)
  - modA (b0763), molybdate ABC transporter periplasmic binding protein: site TTTTCTTATCTACCTCACAAAG, experimental (RegulonDB)
Operon starting at b4035
  - malK (b4035), maltose ABC transporter ATP binding subunit: site TTGTGTGATCTCTGTTACAGAA and TAATGTGGAGATGCGCACATAA and TTTTGCAAGCAACATCACGAAA and GACCTCGGTTTAGTTCACAGAA, experimental (RegulonDB)
  - malM (b4037), maltose regulon periplasmic protein: experimental (RegulonDB)
  - lamB (b4036), maltose outer membrane channel/phage lambda receptor protein: experimental (RegulonDB)
Operon starting at b3748
  - rbsK (b3752), ribokinase: experimental (RegulonDB)
  - rbsR (b3753), DNA-binding transcriptional dual regulator RbsR: experimental (RegulonDB)
  - rbsD (b3748), D-ribose pyranase: site CGTTTCGAGGTTGATCACATTT, experimental (RegulonDB)
  - rbsC (b3750), ribose ABC transporter membrane subunit: experimental (RegulonDB)
  - rbsB (b3751), ribose ABC transporter periplasmic binding protein: experimental (RegulonDB)
  - rbsA (b3749), ribose ABC transporter ATP binding subunit: experimental (RegulonDB)
Operon starting at b3905
  - rhaR (b3906), DNA-binding transcriptional activator RhaR: experimental (RegulonDB)
  - rhaS (b3905), DNA-binding transcriptional activator RhaS: site TGATGTGATGCTCACCGCATTT and TTTCCTGAAAATTCACGCTGTA, experimental (RegulonDB)
Operon starting at b0684
  - fur (b0683), DNA-binding transcriptional dual regulator Fur: site AAACGTGGCACAGCTTACATTT, experimental (RegulonDB)
- rmf (b0953), ribosome modulation factor: site TTTGTTCCTCTTCACA, experimental (RegulonDB)
Operon starting at b1040
  - csgD (b1040), DNA-binding transcriptional dual regulator CsgD: site AAGTGTTAAACATGTAACTAAA and AATGGTGATAACTTACTAATAA, experimental (RegulonDB)
  - csgE (b1039), curli assembly component CsgE: experimental (RegulonDB)
  - csgG (b1037), curli secretion channel: experimental (RegulonDB)
  - csgF (b1038), curli assembly component CsgF: experimental (RegulonDB)
Operon starting at b4193
  - ulaD (b4196), 3-keto-L-gulonate-6-phosphate decarboxylase UlaD: experimental (RegulonDB)
  - ulaE (b4197), L-ribulose-5-phosphate 3-epimerase UlaE: experimental (RegulonDB)
  - ulaA (b4193), L-ascorbate specific PTS enzyme IIC component: site ATTTGCGGGTCGCGTCACATTT, experimental (RegulonDB)
  - ulaF (b4198), L-ribulose-5-phosphate 4-epimerase UlaF: experimental (RegulonDB)
  - ulaC (b4195), L-ascorbate specific PTS enzyme IIA component: experimental (RegulonDB)
  - ulaB (b4194), L-ascorbate specific PTS enzyme IIB component: experimental (RegulonDB)
Operon starting at b1621
  - malX (b1621), PTS enzyme IIBC component MalX: site TAATGTGATTTATGCCTCACTA and AAACGTTTTATCTGTCACATAA, experimental (RegulonDB)
  - malY (b1622), negative regulator of MalT activity/cystathionine beta-lyase: experimental (RegulonDB)
Operon starting at b3904
  - rhaD (b3902), rhamnulose-1-phosphate aldolase: experimental (RegulonDB)
  - rhaA (b3903), L-rhamnose isomerase: experimental (RegulonDB)
  - rhaB (b3904), rhamnulokinase: site GAACGTGATGATGTTCACAATT and TGTGGTGATGTGATGCTCACCG, experimental (RegulonDB)
- btsT (b4354), pyruvate:H(+) symporter: site ATATGTGATTCATATCACATAT, experimental (RegulonDB)
Operon starting at b4003
  - zraS (b4003), sensor histidine kinase ZraS: site TTTCGTGTTCCGTTTCATGGTT, experimental (RegulonDB)
  - zraR (b4004), DNA-binding transcriptional activator ZraR: experimental (RegulonDB)
- cspE (b0623), transcription antiterminator and regulator of RNA stability CspE: site TAACGCGACTTTTATCACTTTT, experimental (RegulonDB)
Operon starting at b3575
  - yiaN (b3578), 2,3-diketo-L-gulonate:Na(+) symporter - membrane subunit: experimental (RegulonDB)
  - yiaL (b3576), DUF386 domain-containing protein YiaL: experimental (RegulonDB)
  - sgbH (b3581), 3-keto-L-gulonate-6-phosphate decarboxylase SgbH: experimental (RegulonDB)
  - yiaO (b3579), 2,3-diketo-L-gulonate:Na(+) symporter - periplasmic binding protein: experimental (RegulonDB)
  - sgbE (b3583), L-ribulose-5-phosphate 4-epimerase SgbE: experimental (RegulonDB)
  - sgbU (b3582), putative L-xylulose 5-phosphate 3-epimerase: experimental (RegulonDB)
  - yiaK (b3575), 2,3-diketo-L-gulonate reductase: site GATCGTGAACTACGGCACACTT, experimental (RegulonDB); site AGCCTGGGATGAAAGTGACATT, experimental (RegulonDB)
  - yiaM (b3577), 2,3-diketo-L-gulonate:Na(+) symporter - membrane subunit: experimental (RegulonDB)
  - lyxK (b3580), L-xylulose kinase: experimental (RegulonDB)
Operon starting at b1617
  - uidC (b1615), outer membrane porin family protein UidC: experimental (RegulonDB)
  - uidB (b1616), glucuronide:H(+) symporter: experimental (RegulonDB)
  - uidA (b1617), beta-glucuronidase: site CAGCGTGATATAGATCGCATTA, experimental (RegulonDB)
Operon starting at b3092
  - uxaA (b3091), D-altronate dehydratase: experimental (RegulonDB)
  - uxaC (b3092), D-glucoronate/D-galacturonate isomerase: site ATTTGTGATGGCTCTCACCTTT, experimental (RegulonDB)
Operon starting at b1817
  - manZ (b1819), mannose-specific PTS enzyme IID component: experimental (RegulonDB)
  - manY (b1818), mannose-specific PTS enzyme IIC component: experimental (RegulonDB)
  - manX (b1817), mannose-specific PTS enzyme IIAB component: site GAATGTGACAAGGATATTTTAC and ATTACGGATCTTCATCACATAA, experimental (RegulonDB)
Operon starting at b1892
  - flhD (b1892), DNA-binding transcriptional dual regulator FlhD: site ATGCGTGATGCAGATCACACAA, experimental (RegulonDB)
  - flhC (b1891), DNA-binding transcriptional dual regulator FlhC: experimental (RegulonDB)
- sbmC (b2009), DNA gyrase inhibitor: site TTATGCGAGCAGACTCGCACTC, experimental (RegulonDB)
Operon starting at b2096
  - gatD (b2091), galactitol-1-phosphate 5-dehydrogenase: experimental (RegulonDB)
  - gatC (b2092), pseudo: experimental (RegulonDB)
  - gatY (b2096), tagatose-1,6-bisphosphate aldolase 2: site TATCGAGATAACGATCACAAAA, experimental (RegulonDB)
  - gatZ (b2095), putative tagatose-1,6-bisphosphate aldolase 2 chaperone: experimental (RegulonDB)
  - gatA (b2094), galactitol-specific PTS enzyme IIA component: experimental (RegulonDB)
  - gatB (b2093), galactitol-specific PTS enzyme IIB component: experimental (RegulonDB)
Operon starting at b2150
  - mglA (b2149), D-galactose/methyl-galactoside ABC transporter ATP binding subunit: experimental (RegulonDB)
  - mglB (b2150), D-galactose/methyl-galactoside ABC transporter periplasmic binding protein: site TACTGTGAAATCACTCACAGAT, experimental (RegulonDB)
  - mglC (b2148), D-galactose/methyl-galactoside ABC transporter membrane subunit: experimental (RegulonDB)
Operon starting at b3132
  - agaV (b3133), N-acetyl-D-galactosamine specific PTS enzyme IIB component: experimental (RegulonDB)
  - agaW (b3134), pseudo: experimental (RegulonDB)
  - agaA (b3135), pseudo: experimental (RegulonDB)
  - kbaZ (b3132), putative tagatose-1,6-bisphosphate aldolase 1 chaperone: site TTTTGTGAATCAGATCAGAAAA, experimental (RegulonDB)
Operon starting at b2234
  - nrdA (b2234), ribonucleoside-diphosphate reductase 1 subunit alpha: site AACAGTTATTTTTAACAAATTT, experimental (RegulonDB)
  - yfaE (b2236), ferredoxin-like diferric-tyrosyl radical cofactor maintenance protein YfaE: experimental (RegulonDB)
  - nrdB (b2235), ribonucleoside-diphosphate reductase 1 subunit beta: experimental (RegulonDB)
Operon starting at b2240
  - glpT (b2240), sn-glycerol 3-phosphate:phosphate antiporter: site AAATGTGAATTGCCGCACACAT and AATGACGCATGAAATCACGTTT and GAATATGCGCGAAATCAAACAA, experimental (RegulonDB)
  - glpQ (b2239), glycerophosphoryl diester phosphodiesterase GlpQ: experimental (RegulonDB)
Operon starting at b4725
  - rseB (b2571), anti-sigma factor stabilizing protein RseB: experimental (RegulonDB)
  - rseD (b4725), rpoE leader peptide: site AGGTGTTTATCCGCACA, experimental (RegulonDB)
  - rseC (b2570), regulatory protein RseC: experimental (RegulonDB)
  - rseA (b2572), anti-sigma-E factor RseA: experimental (RegulonDB)
  - rpoE (b2573), RNA polymerase sigma factor RpoE: experimental (RegulonDB)
Operon starting at b2659
  - lhgO (b2660), L-2-hydroxyglutarate dehydrogenase: experimental (RegulonDB)
  - gabT (b2662), 4-aminobutyrate aminotransferase GabT: experimental (RegulonDB)
  - csiD (b2659), glutarate dioxygenase GlaH: site TTTGTTGCTTTTGATCACAATA, experimental (RegulonDB)
  - gabP (b2663), 4-aminobutanoate:H(+) symporter: experimental (RegulonDB)
  - gabD (b2661), succinate-semialdehyde dehydrogenase (NADP(+)) GabD: experimental (RegulonDB)
Operon starting at b2702
  - gutM (b2706), DNA-binding transcriptional activator GutM: experimental (RegulonDB)
  - srlA (b2702), sorbitol-specific PTS enzyme IIC2 component: site CATTGTGCTGCGGCTCAAGCAG and TTTTGCGATCAAAATAACACTT, experimental (RegulonDB)
  - srlD (b2705), sorbitol-6-phosphate 2-dehydrogenase: experimental (RegulonDB)
  - srlE (b2703), sorbitol-specific PTS enzyme IIBC1 component: experimental (RegulonDB)
  - gutQ (b2708), D-arabinose 5-phosphate isomerase GutQ: experimental (RegulonDB)
  - srlB (b2704), sorbitol-specific PTS enzyme IIA component: experimental (RegulonDB)
  - srlR (b2707), DNA-binding transcriptional repressor SrlR: experimental (RegulonDB)
Operon starting at b2801
  - fucP (b2801), L-fucose:H(+) symporter: site TAAAGTGATGGTAGTCACATAA and AAGTGTGACCGCCGTCATATTA, experimental (RegulonDB)
  - fucU (b2804), L-fucose mutarotase: experimental (RegulonDB)
  - fucK (b2803), L-fuculokinase: experimental (RegulonDB)
  - fucI (b2802), L-fucose isomerase: experimental (RegulonDB)
  - fucR (b2805), DNA-binding transcriptional activator FucR: experimental (RegulonDB)
Operon starting at b3395
  - hofO (b3393), DNA utilization protein HofO: experimental (RegulonDB)
  - hofN (b3394), DNA utilization protein HofN: experimental (RegulonDB)
  - hofP (b3392), DNA utilization protein HofP: experimental (RegulonDB)
  - hofM (b3395), DNA utilization protein HofM: site TGCTGGGAGCAGGCTCGATTTA and GCCTGCAAATTCCGATGCAGAT, experimental (RegulonDB)
Operon starting at b3927
  - glpK (b3926), glycerol kinase: experimental (RegulonDB)
  - glpX (b3925), fructose-1,6-bisphosphatase 2: experimental (RegulonDB)
  - glpF (b3927), glycerol facilitator: site ATGTGTGTGCCTCGTCATAAAA and AAACGAGAAATATCGAACTTAA, experimental (RegulonDB)
Operon starting at b3413
  - nfuA (b3414), iron-sulfur cluster carrier protein NfuA: experimental (RegulonDB)
  - yhgH (b3413), DNA utilization protein YhgH: site ATGGCTTTATCAGGTGCCTGTT, experimental (RegulonDB)
Operon starting at b3453
  - ugpA (b3452), sn-glycerol 3-phosphate ABC transporter membrane subunit UgpA: experimental (RegulonDB)
  - ugpC (b3450), sn-glycerol 3-phosphate ABC transporter ATP binding subunit: experimental (RegulonDB)
  - ugpQ (b3449), glycerophosphodiester phosphodiesterase UgpQ: experimental (RegulonDB)
  - ugpE (b3451), sn-glycerol 3-phosphate ABC transporter membrane subunit UgpE: experimental (RegulonDB)
  - ugpB (b3453), sn-glycerol 3-phosphate ABC transporter periplasmic binding protein: site AGGTGTCAGAAAGATGACAAGG, experimental (RegulonDB)
Operon starting at b3565
  - xylA (b3565), xylose isomerase: site TTTTGCGAGCGAGCGCACACTT, experimental (RegulonDB)
  - xylB (b3564), xylulokinase: experimental (RegulonDB)
Operon starting at b1779
  - gapA (b1779), glyceraldehyde-3-phosphate dehydrogenase A: site AATCGTGATGAAAATCACATTT, experimental (RegulonDB)
Operon starting at b2481
  - hyfH (b2488), hydrogenase 4 component H: experimental (RegulonDB)
  - hyfE (b2485), hydrogenase 4 component E: experimental (RegulonDB)
  - hyfJ (b2490), putative hydrogenase 4 assembly protein: experimental (RegulonDB)
  - focB (b2492), formate channel FocB: experimental (RegulonDB)
  - hyfG (b2487), hydrogenase 4 catalytic subunit HyfG: experimental (RegulonDB)
  - hyfA (b2481), hydrogenase 4 component A: site TCTCGTGATCAAGATCACATTC, experimental (RegulonDB)
  - hyfB (b2482), hydrogenase 4 component B: experimental (RegulonDB)
  - hyfI (b2489), hydrogenase 4 catalytic subunit HyfI: experimental (RegulonDB)
  - hyfF (b2486), hydrogenase 4 component F: experimental (RegulonDB)
  - hyfC (b2483), hydrogenase 4 component C: experimental (RegulonDB)
  - hyfD (b2484), hydrogenase 4 component D: experimental (RegulonDB)
  - hyfR (b2491), DNA-binding transcriptional activator HyfR: experimental (RegulonDB)
Operon starting at b0584
  - fepA (b0584), ferric enterobactin outer membrane transporter: site ATCAATGAAAAATTGCACAGTA, experimental (RegulonDB)
  - entD (b0583), phosphopantetheinyl transferase EntD: experimental (RegulonDB)
- raiA (b2597), ribosome-associated inhibitor A: site TGAGATTTTCATCACA, experimental (RegulonDB)
Operon starting at b4291
  - fecB (b4290), ferric citrate ABC transporter periplasmic binding protein: experimental (RegulonDB)
  - fecE (b4287), ferric citrate ABC transporter ATP binding subunit: experimental (RegulonDB)
  - fecC (b4289), ferric citrate ABC transporter membrane subunit FecC: experimental (RegulonDB)
  - fecD (b4288), ferric citrate ABC transporter membrane subunit FecD: experimental (RegulonDB)
  - fecA (b4291), ferric citrate outer membrane transporter: experimental (RegulonDB)
Operon starting at b2715
  - ascB (b2716), cryptic 6-phospho-beta-glucosidase AscB: experimental (RegulonDB)
  - ascF (b2715), cryptic beta-glucoside specific PTS enzyme IIBC component: site TCAGGTGACCGGTTTCACAAAT, experimental (RegulonDB)
Operon starting at b2800
  - fucA (b2800), L-fuculose-phosphate aldolase: experimental (RegulonDB)
  - fucO (b2799), L-1,2-propanediol oxidoreductase: experimental (RegulonDB)
- grpE (b2614), nucleotide exchange factor GrpE: site GAATGTGAAAACTGGCACGCTC, experimental (RegulonDB)
Operon starting at b1901
  - araG (b1900), arabinose ABC transporter ATP binding subunit: experimental (RegulonDB)
  - araF (b1901), arabinose ABC transporter periplasmic binding protein: site ATAGGAGAGCAATATCACATCG, experimental (RegulonDB)
  - araH (b4460), arabinose ABC transporter membrane subunit: experimental (RegulonDB)
Operon starting at b1388
  - paaD (b1391), phenylacetate degradation protein: experimental (RegulonDB)
  - paaE (b1392), phenylacetyl-CoA 1,2-epoxidase, reductase subunit: experimental (RegulonDB)
  - paaF (b1393), putative 2,3-dehydroadipyl-CoA hydratase: experimental (RegulonDB)
  - paaA (b1388), phenylacetyl-CoA 1,2-epoxidase, monooxygenase subunit: site AACTGTGACGGATTTCGCACCC, experimental (RegulonDB)
  - paaC (b1390), phenylacetyl-CoA 1,2-epoxidase, structural subunit: experimental (RegulonDB)
  - paaJ (b1397), beta-ketoadipyl-CoA thiolase: experimental (RegulonDB)
  - paaB (b1389), phenylacetyl-CoA 1,2-epoxidase subunit B: experimental (RegulonDB)
  - paaI (b1396), phenylacetyl-CoA thioesterase: experimental (RegulonDB)
  - paaG (b1394), putative ring 1,2-epoxyphenylacetyl-CoA isomerase (oxepin-CoA forming): experimental (RegulonDB)
  - paaK (b1398), phenylacetate-CoA ligase: experimental (RegulonDB)
  - paaH (b1395), 3-hydroxyadipyl-CoA dehydrogenase: experimental (RegulonDB)
- fadH (b3081), 2,4-dienoyl-CoA reductase: site TCTTTTTGAATCCCATCACAAA, experimental (RegulonDB)
Operon starting at b3242
  - aaeA (b3241), aromatic carboxylic acid efflux pump membrane fusion protein: experimental (RegulonDB)
  - aaeB (b3240), aromatic carboxylic acid efflux pump subunit AaeB: experimental (RegulonDB)
  - aaeX (b3242), DUF1656 domain-containing protein AaeX: site AAAAGTGATTTAGATCACATAA, experimental (RegulonDB)
- feaR (b1384), DNA-binding transcriptional activator FeaR: site AGCTGTGACAAGCTCCGCAAAT, experimental (RegulonDB)
- feaB (b1385), phenylacetaldehyde dehydrogenase: site ATTTGCGGAGCTTGTCACAGCT, experimental (RegulonDB)
Operon starting at b1189
  - dadX (b1190), alanine racemase 2: experimental (RegulonDB)
  - dadA (b1189), D-amino acid dehydrogenase: site AGATGTGAGCCAGCTCACCATA and AGATGTGATTAGATTATTATTC and ATGTGATTAGATTATTATTCTT, experimental (RegulonDB); site AGATGTGATTAGATTATTATTC, experimental (RegulonDB)
Operon starting at b3566
  - xylG (b3567), xylose ABC transporter ATP binding subunit: experimental (RegulonDB)
  - xylH (b3568), xylose ABC transporter membrane subunit: experimental (RegulonDB)
  - xylR (b3569), DNA-binding transcriptional dual regulator XylR: experimental (RegulonDB)
  - xylF (b3566), xylose ABC transporter periplasmic binding protein: site AAGTGTGCGCTCGCTCGCAAAA, experimental (RegulonDB)
Operon starting at b3672
  - ivbL (b3672), ilvBN operon leader peptide: site AATTGAGGGGTTGATCACGTTT, experimental (RegulonDB)
Operon starting at b3260
  - dusB (b3260), tRNA-dihydrouridine synthase B: site AAGTGCGAGCAAGCTCACAAAA and AATTGAGAACTTACTCAAATTT, experimental (RegulonDB); site ATTCTTTGATCCATCTCAGAGG, experimental (RegulonDB)
  - fis (b3261), DNA-binding transcriptional dual regulator Fis: experimental (RegulonDB)
- melR (b4118), DNA-binding transcriptional dual regulator MelR: site AACCGTGCTCCCACTCGCAGTC and TCCTGCGTGAAGCAGCAGTAAA, experimental (RegulonDB)
Operon starting at b4125
  - dcuR (b4124), DNA-binding transcriptional activator DcuR: site ATTCGTGGGATCGTTCACGAAG, experimental (RegulonDB)
Operon starting at b0593
  - entE (b0594), 2,3-dihydroxybenzoate-AMP ligase: experimental (RegulonDB)
  - entB (b0595), enterobactin synthase component B: experimental (RegulonDB)
  - entC (b0593), isochorismate synthase EntC: site AAATTCGACAAAGCGCACAATC and AGAGTTGACATAGTGCGCGTTT, experimental (RegulonDB)
  - entA (b0596), 2,3-dihydro-2,3-dihydroxybenzoate dehydrogenase: experimental (RegulonDB)
  - entH (b0597), proofreading thioesterase in enterobactin biosynthesis: experimental (RegulonDB)
- acnA (b1276), aconitate hydratase 1: site AATTTGGGTTGTTATCAAATCG, experimental (RegulonDB)
- prpR (b0330), DNA-binding transcriptional dual regulator PrpR: site ATATGCGTTTCAGTTAACGTTT, experimental (RegulonDB)
Operon starting at b2905
  - gcvT (b2905), aminomethyltransferase: site TGATGTGATGAGAAAGTCAATT and AAGTGTGATGGGTATCAAATAA, experimental (RegulonDB)
  - gcvH (b2904), glycine cleavage system H protein: experimental (RegulonDB)
  - gcvP (b2903), glycine decarboxylase: experimental (RegulonDB)
- sxy (b0959), transcriptional coactivator for CRP: site TTTCGGAAAGAGCCTCGCAAAT, experimental (RegulonDB)
- aer (b3072), aerotaxis receptor: site TAATTTGATTTAGATCGCAATT, experimental (RegulonDB)
- serA (b2913), phosphoglycerate dehydrogenase: site AAATTTAATGAAGAGAATTTTT, experimental (RegulonDB)
Operon starting at b3723
  - bglG (b3723), transcriptional antiterminator BglG: site AAATATGACCATGCTCGCAGTT, experimental (RegulonDB)
  - bglB (b3721), cryptic 6-phospho-beta-glucosidase B: experimental (RegulonDB)
  - bglF (b3722), cryptic beta-glucoside specific PTS enzyme II/BglG kinase/BglG phosphatase: experimental (RegulonDB)
- sodA (b3908), superoxide dismutase (Mn): site GTGGGTGATTTGCTTCACATCT, experimental (RegulonDB)
Operon starting at b4034
  - malE (b4034), maltose ABC transporter periplasmic binding protein: site TTTCGTGATGTTGCTTGCAAAA and TTCTGTAACAGAGATCACACAA and TTATGTGCGCATCTCCACATTA and TTCTGTGAACTAAACCGAGGTC, experimental (RegulonDB)
  - malG (b4032), maltose ABC transporter membrane subunit MalG: experimental (RegulonDB)
  - malF (b4033), maltose ABC transporter membrane subunit MalF: experimental (RegulonDB)
Operon starting at b4200
  - rpsR (b4202), 30S ribosomal subunit protein S18: experimental (RegulonDB)
  - priB (b4201), primosomal replication protein N: experimental (RegulonDB)
  - rplI (b4203), 50S ribosomal subunit protein L9: experimental (RegulonDB)
  - rpsF (b4200), 30S ribosomal subunit protein S6: site TGTGATGAACTTCAAA, experimental (RegulonDB)
Operon starting at b0331
  - prpC (b0333), 2-methylcitrate synthase: experimental (RegulonDB)
  - prpD (b0334), 2-methylcitrate dehydratase: experimental (RegulonDB)
  - prpB (b0331), 2-methylisocitrate lyase: site AAACGTTAACTGAAACGCATAT, experimental (RegulonDB)
  - prpE (b0335), propionyl-CoA synthetase: experimental (RegulonDB)
Operon starting at b4311
  - nanS (b4309), N-acetyl-9-O-acetylneuraminate esterase: experimental (RegulonDB)
  - nanC (b4311), N-acetylneuraminate outer membrane channel: site ATTTGCAATTCGTGTCACAAAA, experimental (RegulonDB)
  - nanM (b4310), N-acetylneuraminate mutarotase: experimental (RegulonDB)
Operon starting at b0041
  - fixA (b0041), putative electron transfer flavoprotein FixA: site ATTGGTGATCCATAAAACAATA and ATTGGTGAGGAACTTAACAATA, experimental (RegulonDB)
  - fixB (b0042), putative electron transfer flavoprotein FixB: experimental (RegulonDB)
  - fixX (b0044), putative ferredoxin FixX: experimental (RegulonDB)
  - fixC (b0043), putative oxidoreductase FixC: experimental (RegulonDB)
Operon starting at b1738
  - chbF (b1734), monoacetylchitobiose-6-phosphate hydrolase: experimental (RegulonDB)
  - chbG (b1733), chitooligosaccharide monodeacetylase ChbG: experimental (RegulonDB)
  - chbR (b1735), DNA binding transcriptional dual regulator ChbR: experimental (RegulonDB)
  - chbA (b1736), N,N'-diacetylchitobiose-specific PTS enzyme IIA component: experimental (RegulonDB)
  - chbB (b1738), N,N'-diacetylchitobiose-specific PTS enzyme IIB component: site GGTTATGACCCTCTTCACATTT, experimental (RegulonDB)
  - chbC (b1737), N,N'-diacetylchitobiose-specific PTS enzyme IIC component: experimental (RegulonDB)
- aldB (b3588), aldehyde dehydrogenase B: site TTTACGACAGCTATCACGAATT, experimental (RegulonDB)
Operon starting at b0346
  - mhpR (b0346), DNA-binding transcriptional activator MhpR: site TACTGTGCGCGCAACGACATTT, experimental (RegulonDB)
  - lacI (b0345), DNA-binding transcriptional repressor LacI: experimental (RegulonDB)
- ompA (b0957), outer membrane protein A: site AAGTGTGAACTCCGTCAGGCAT, experimental (RegulonDB)
Operon starting at b2241
  - glpC (b2243), anaerobic glycerol-3-phosphate dehydrogenase subunit C: experimental (RegulonDB)
  - glpA (b2241), anaerobic glycerol-3-phosphate dehydrogenase subunit A: site ATGTGTGCGGCAATTCACATTT and AAACGTGATTTCATGCGTCATT and TTGTTTGATTTCGCGCATATTC, experimental (RegulonDB)
  - glpB (b2242), anaerobic glycerol-3-phosphate dehydrogenase subunit B: experimental (RegulonDB)
Operon starting at b2508
  - guaB (b2508), inosine 5'-monophosphate dehydrogenase: site GAATTTGATCTCGCTCACATGT, experimental (RegulonDB)
  - guaA (b2507), GMP synthetase: experimental (RegulonDB)
- ansB (b2957), L-asparaginase 2: site AAGTTAGAGGCAGGTAACAAAA, experimental (RegulonDB)
- grcA (b2579), stress-induced alternate pyruvate formate-lyase subunit: site ATCTTTGATTTAAATCAATAAA, experimental (RegulonDB)
- fadL (b2344), long-chain fatty acid outer membrane channel/bacteriophage T2 receptor: site ATAAGTGACCGAAATCACACTT, experimental (RegulonDB)
Operon starting at b2365
  - dsdA (b2366), D-serine ammonia-lyase: experimental (RegulonDB)
  - dsdX (b2365), D-serine transporter: site TAAAGTGAACCATATCTCAATT and TTTTTAGATGTAAATCACTCCA, experimental (RegulonDB)
- dctA (b3528), C4 dicarboxylate/orotate:H(+) symporter: site AAGTTTGAGCTGGCTCGCACAA, experimental (RegulonDB)
